nitroarene dioxygenase
Rhea reaction RHEA:57788

Enzyme classification: EC 1.14.12.23, nitroarene dioxygenase
Equation: 1,3-dinitrobenzene + NADH + O2 = 4-nitrocatechol + nitrite + NAD(+) + H(+)
Left side:
- 1,3-dinitrobenzene: CHEBI:51397; formula C6H4N2O4, charge 0; SMILES O=[N+]([O-])c1cccc([N+](=O)[O-])c1
- NADH [NADH(2−)]: CHEBI:57945; formula C21H27N7O14P2, charge -2; SMILES NC(=O)C1=CN([C@@H]2O[C@H](COP(=O)([O-])OP(=O)([O-])OC[C@H]3O[C@@H](n4cnc5c(N)ncnc54)[C@H](O)[C@@H]3O)[C@@H](O)[C@H]2O)C=CC1
- O2 [dioxygen]: CHEBI:15379; formula O2, charge 0; SMILES O=O
Right side:
- 4-nitrocatechol [2-hydroxy-4-nitrophenolate]: CHEBI:57730; formula C6H4NO4, charge -1; SMILES O=[N+]([O-])c1ccc([O-])c(O)c1
- nitrite: CHEBI:16301; formula NO2, charge -1; SMILES O=N[O-]
- NAD(+) [NAD(1−)]: CHEBI:57540; formula C21H26N7O14P2, charge -1; SMILES NC(=O)c1ccc[n+]([C@@H]2O[C@H](COP(=O)([O-])OP(=O)([O-])OC[C@H]3O[C@@H](n4cnc5c(N)ncnc54)[C@H](O)[C@@H]3O)[C@@H](O)[C@H]2O)c1
- H(+) [hydron]: CHEBI:15378; formula H, charge 1; SMILES [H+]
Reaction SMILES (left to right): O=[N+]([O-])C1=CC=CC([N+](=O)[O-])=C1.NC(=O)C1=CN([C@@H]2O[C@H](COP(=O)([O-])OP(=O)([O-])OC[C@H]3O[C@@H](N4C=NC5=C4N=CN=C5N)[C@H](O)[C@@H]3O)[C@@H](O)[C@H]2O)C=CC1.O=O>>O=[N+]([O-])C1=CC=C([O-])C(O)=C1.O=N[O-].NC(=O)C1=CC=C[N+]([C@@H]2O[C@H](COP(=O)([O-])OP(=O)([O-])OC[C@H]3O[C@@H](N4C=NC5=C4N=CN=C5N)[C@H](O)[C@@H]3O)[C@@H](O)[C@H]2O)=C1.[H+]
Status: approved, chemically balanced.
Cross-references: MetaCyc RXN-16800

Literature: PMID:11823201
